Regulon: Fis regulon
Organism: Escherichia coli K-12 MG1655
Source: RegulonDB 14.5 (part 1 of 3)
Regulator type: transcription factor
Targets: 245 genes (155 activated, 83 repressed, 6 both)
Site symmetry: inverted-repeat
Sequences: binding site in capitals, flanks in lower case
Fis, "factor for inversion stimulation", is a small DNA-binding and bending protein whose main role appears to be the organization and maintenance of nucleoid structure through direct DNA binding and by modulating gyrase [] and topoisomerase I production , as well as regulation of other proteins that modulate the nucleoid structure, such as CRP, HNS, and HU. Fis directly modulates several cellular processes, such as transcription, chromosomal replication, DNA inversion, phage integration/excision, and DNA transposition . Fis is able to form topological barriers blocking supercoiling diffusion around some promoters []. As a transcriptional regulator, Fis regulates the expression of many genes involved in translation (rRNA and tRNA genes), virulence, biofilm formation, energy metabolism, stress response, central intermediary metabolism, amino acid biosynthesis, transport, cell structure, carbon compound metabolism, amino acid metabolism, nucleotide metabolism, motility, and chemotaxis .
Encoded by: fis
Also called: Nbp; site-specific DNA inversion stimulation factor; Fis
Active forms: DNA-binding transcriptional dual regulator Fis

Regulated transcription units and genes:
- ogt (promoter ogtp): ogt, methylated-DNA—[protein]-cysteine S-methyltransferase
    repressor, site acgcgaaactGGGTACTTACTATTCgttagtcttg at -82.0 from the transcription start; strong evidence (binding of purified proteins). PMID 19245365
- yeaR-yoaG (promoter yeaRp, sigma70): yeaR, DUF1971 domain-containing protein YeaR; yoaG, DUF1869 domain-containing protein YoaG
    repressor, site cgctgatatgGTGCTAAAAAGTAACcaataaatgg at -55.0 from the transcription start; strong evidence (binding of purified proteins). PMID 19245365
    repressor, site ccaataaatgGTATTTAAAATGCAAattatcaggc at -31.0 from the transcription start; strong evidence (binding of purified proteins). PMID 19245365
- gltX (promoter gltXp3, sigma70): gltX, glutamate—tRNA ligase
    repressor, site agaccgtgttGCGCAATTTGTCAACgaaaacaata at -80.0 from the transcription start; confirmed evidence (automated inference based on similarity to consensus sequences; binding of purified proteins; site mutation; chip-seq evidence used in manual assertion). PMID 9570400, 21097887
    repressor, site taagcaagatGATCGCAAAACAGACcgtgttgcgc at -101.0 from the transcription start; confirmed evidence (automated inference based on similarity to consensus sequences; a person inferred or reviewed a computer inference of sequence function based on similarity to a consensus sequence.; binding of purified proteins; site mutation; chip-seq evidence used in manual assertion). PMID 9570400, 21097887
    repressor, site ttgttcgttcGTCGTAAATTTAAGCaagatgatcg at -121.0 from the transcription start; confirmed evidence (automated inference based on similarity to consensus sequences; binding of purified proteins; site mutation; binding of cellular extracts; chip-seq evidence used in manual assertion). PMID 9570400, 21097887
- valUXY-lysV (promoter valUp, sigma70): valU, tRNA-Val(UAC); valX, tRNA-Val(UAC); valY, tRNA-Val(UAC); lysV, tRNA-Lys(UUU)
    activator, site gcgcaacacgGTCTGTTTTGCGATCatcttgctta at -93.0 from the transcription start; confirmed evidence (automated inference based on similarity to consensus sequences; a person inferred or reviewed a computer inference of sequence function based on similarity to a consensus sequence.; binding of purified proteins; site mutation; chip-seq evidence used in manual assertion). PMID 21097887, 9570400
    activator, site tattgttttcGTTGACAAATTGCGCaacacggtct at -114.0 from the transcription start; confirmed evidence (automated inference based on similarity to consensus sequences; binding of purified proteins; site mutation; chip-seq evidence used in manual assertion). PMID 21097887, 9570400
    activator, site cgatcatcttGCTTAAATTTACGACgaacgaacaa at -73.0 from the transcription start; confirmed evidence (automated inference based on similarity to consensus sequences; binding of purified proteins; site mutation; binding of cellular extracts; chip-seq evidence used in manual assertion). PMID 21097887, 9570400
- trg (promoter trgp, sigma28): trg, methyl-accepting chemotaxis protein Trg
    activator, site gtgctgttttCCAGAATTTTTCGTCattcgggtta at -149.0 from the transcription start; weak evidence (automated inference based on similarity to consensus sequences; gene expression analysis). PMID 17768236
    activator, site aataattgttGTAAAAATGTGACGCaaagaggttt at -60.0 from the transcription start; weak evidence (automated inference based on similarity to consensus sequences; gene expression analysis). PMID 17768236
- rplM-rpsI (promoter rplMp): rplM, 50S ribosomal subunit protein L13; rpsI, 30S ribosomal subunit protein S9
    repressor, site caattgaagaCGTTTGGGTGTTCACCAACGtgtaactatt at 120.0 from the transcription start; weak evidence (automated inference based on similarity to consensus sequences; a person inferred or reviewed a computer inference of sequence function based on similarity to a consensus sequence.). PMID 20718955
- cbpA-cbpM (promoter cbpAp4, sigma70): cbpA, curved DNA-binding protein; cbpM, chaperone modulator CbpM
    repressor, site tttttcacctGTTTAAAATATGTTCagcaacccat at -15.0 from the transcription start; confirmed evidence (a person inferred or reviewed a computer inference of sequence function based on similarity to a consensus sequence.; binding of purified proteins; site mutation; gene expression analysis; chip-seq evidence used in manual assertion). PMID 23341772, 21097887
- cbpA-cbpM (promoter cbpAp6, sigma70): cbpA, curved DNA-binding protein; cbpM, chaperone modulator CbpM
    repressor, site tttttcacctGTTTAAAATATGTTCagcaacccat at 104.0 from the transcription start; confirmed evidence (a person inferred or reviewed a computer inference of sequence function based on similarity to a consensus sequence.; binding of purified proteins; site mutation; gene expression analysis; chip-seq evidence used in manual assertion). PMID 23341772, 21097887
- ssrS-ygfA (promoter ssrSp2, sigma70): ssrS, 6S RNA; fau, 5-formyltetrahydrofolate cyclo-ligase
    repressor; strong evidence (binding of purified proteins; gene expression analysis). PMID 18177266
- ssrS-ygfA (promoter ssrSp1, sigma70): ssrS, 6S RNA; fau, 5-formyltetrahydrofolate cyclo-ligase
    activator; strong evidence (binding of purified proteins; gene expression analysis). PMID 18177266
- cyoABCDE (promoter cyoAp, sigma70): cyoA, cytochrome bo3 subunit 2; cyoB, cytochrome bo3 subunit 1; cyoC, cytochrome bo3 subunit 3; cyoD, cytochrome bo3 subunit 4; cyoE, heme O synthase
    activator; weak evidence (gene expression analysis). PMID 17768236
- cspA (promoter cspAp1, sigma70): cspA, cold shock protein CspA
    activator, site taagtaagcaGTTGATGGAATAGACttttatccac at -126.0 from the transcription start; confirmed evidence (automated inference based on similarity to consensus sequences; binding of purified proteins; gene expression analysis; chip-seq evidence used in manual assertion). PMID 27252944, 21097887, 18178221
    activator, site ctgatgacagGACCGTTTTCCAACCgattaatcat at -72.0 from the transcription start; confirmed evidence (automated inference based on similarity to consensus sequences; binding of purified proteins; gene expression analysis; chip-seq evidence used in manual assertion). PMID 27252944, 21097887, 18178221
    activator, site cacatcaacgGTTTGACGTACAGACcattaaagca at 12.0 from the transcription start; confirmed evidence (automated inference based on similarity to consensus sequences; binding of purified proteins; gene expression analysis; chip-seq evidence used in manual assertion). PMID 27252944, 21097887, 18178221
    activator, site ccctcgtagtGCACATTCCTTTAACgcttcaaaat at 87.0 from the transcription start; confirmed evidence (automated inference based on similarity to consensus sequences; binding of purified proteins; gene expression analysis; chip-seq evidence used in manual assertion). PMID 27252944, 21097887, 18178221
    activator, site aatctgtaaaGCACGCCATATCGCCgaaaggcaca at 119.0 from the transcription start; weak evidence (automated inference based on similarity to consensus sequences; chip-seq evidence used in manual assertion). PMID 18178221, 21097887
- rrsA-ileT-alaT-rrlA-rrfA (promoter rrsAp, sigma32): rrsA, 16S ribosomal RNA; ileT, tRNA-Ile(GAU); alaT, tRNA-Ala(UGC); rrlA, 23S ribosomal RNA; rrfA, 5S ribosomal RNA
    activator, site taagcataaaGAATAAAAAATGCGCggtcagaaaa at -71.0 from the transcription start; strong evidence (binding of purified proteins; electrophoretic mobility shift assay with purified protein evidence; chip-seq evidence used in manual assertion). PMID 11591675, 21097887, 37152896
    activator, site ccgacaaaccGACGCTGAAATAAGCataaagaata at -91.0 from the transcription start; strong evidence (binding of purified proteins; electrophoretic mobility shift assay with purified protein evidence; gene expression analysis; chip-seq evidence used in manual assertion). PMID 11591675, 21097887, 37152896
    activator, site ccgagaaatcGCCCATTTAACCGACaaaccgacgc at -111.0 from the transcription start; strong evidence (binding of purified proteins; electrophoretic mobility shift assay with purified protein evidence; gene expression analysis; chip-seq evidence used in manual assertion). PMID 11591675, 21097887, 37152896
    activator, site gggagcaggtGGCGAATTTCGCCCGagaaatcgcc at -133.0 from the transcription start; strong evidence (binding of purified proteins; electrophoretic mobility shift assay with purified protein evidence; gene expression analysis; chip-seq evidence used in manual assertion). PMID 11591675, 21097887, 37152896
- hyaABCDEF (promoter hyaAp2, sigma38): hyaA, hydrogenase 1 small subunit; hyaB, hydrogenase 1 large subunit; hyaC, hydrogenase 1 cytochrome b subunit; hyaD, putative hydrogenase 1 maturation protease HyaD; hyaE, putative HyaA chaperone; hyaF, protein HyaF
    repressor, site gtattgttttGTGCAAAAGTTTCACtacgctttat at -21.0 from the transcription start; weak evidence (automated inference based on similarity to consensus sequences; gene expression analysis). PMID 17768236
- ssrS (promoter ssrSp, sigma38): ssrS, 6S RNA
    repressor; strong evidence (binding of purified proteins; gene expression analysis). PMID 18177266
- adhE (promoter adhEp, sigma38): adhE, fused acetaldehyde-CoA dehydrogenase and Fe-dependent alcohol dehydrogenasealdehyde/alcohol dehydrogenase AdhE
    activator, site tgttatctagTTGTGCAAAACATGCtaatgtagcc at -42.0 from the transcription start; strong evidence (a person inferred or reviewed a computer inference of sequence function based on similarity to a consensus sequence.; binding of purified proteins; gene expression analysis). PMID 10572146
    activator, site tacttaaaatTGCTATCATTCGTTAttgttatcta at -68.0 from the transcription start; strong evidence (a person inferred or reviewed a computer inference of sequence function based on similarity to a consensus sequence.; binding of purified proteins; gene expression analysis). PMID 10572146
    activator, site gccggataatGTTAGCCATAAATAAggttgaaaag at -148.0 from the transcription start; strong evidence (a person inferred or reviewed a computer inference of sequence function based on similarity to a consensus sequence.; binding of purified proteins; gene expression analysis). PMID 10572146
- cbpA-cbpM (promoter cbpAp, sigma38): cbpA, curved DNA-binding protein; cbpM, chaperone modulator CbpM
    repressor, site tttttcacctGTTTAAAATATGTTCagcaacccat at 104.0 from the transcription start; confirmed evidence (a person inferred or reviewed a computer inference of sequence function based on similarity to a consensus sequence.; binding of purified proteins; site mutation; gene expression analysis; chip-seq evidence used in manual assertion). PMID 23341772, 21097887
- rrsG-gltW-rrlG-rrfG (promoter rrsGp, sigma32): rrsG, 16S ribosomal RNA; gltW, tRNA-Glu(UUC); rrlG, 23S ribosomal RNA; rrfG, 5S ribosomal RNA
    activator, site aagatgttttGCCTGAAAAGTGAGCgaacgataaa at -71.0 from the transcription start; strong evidence (binding of purified proteins; electrophoretic mobility shift assay with purified protein evidence; gene expression analysis; chip-seq evidence used in manual assertion). PMID 11591675, 21097887, 37152896
    activator, site agacggaaaaGACTATATTTAAGATgttttgcctg at -91.0 from the transcription start; strong evidence (binding of purified proteins; electrophoretic mobility shift assay with purified protein evidence; gene expression analysis; chip-seq evidence used in manual assertion). PMID 11591675, 21097887, 37152896
    activator, site gctcgtttttGTCTATAAGTTAGACggaaaagact at -112.0 from the transcription start; strong evidence (binding of purified proteins; electrophoretic mobility shift assay with purified protein evidence; gene expression analysis; chip-seq evidence used in manual assertion). PMID 11591675, 21097887, 37152896
- dps (promoter dpsp2, sigma38): dps, DNA protection during starvation protein
    repressor, site cacatagccgGTGCTATACTTAATCtcgttaatta at -10.0 from the transcription start; strong evidence (a person inferred or reviewed a computer inference of sequence function based on similarity to a consensus sequence.; binding of purified proteins; gene expression analysis). PMID 18452510, 21239586
    repressor, site agccagaataGCGGAACACATAGCCggtgctatac at -26.0 from the transcription start; strong evidence (a person inferred or reviewed a computer inference of sequence function based on similarity to a consensus sequence.; binding of purified proteins; gene expression analysis). PMID 18452510, 21239586
- gyrB (promoter gyrBp2, sigma38): gyrB, DNA gyrase subunit B
    repressor, site gatcagtgctGAACACGTTATAGACatgtcggacg at -62.0 from the transcription start; strong evidence (a person inferred or reviewed a computer inference of sequence function based on similarity to a consensus sequence.; binding of purified proteins; gene expression analysis). PMID 10594821, 21276095
    repressor, site cttgccagccGCTTAAAAGCGACGCaatcacaggt at -109.0 from the transcription start; strong evidence (a person inferred or reviewed a computer inference of sequence function based on similarity to a consensus sequence.; binding of purified proteins; gene expression analysis). PMID 10594821, 21276095
- rrsC-gltU-rrlC-rrfC (promoter rrsCp, sigma32): rrsC, 16S ribosomal RNA; gltU, tRNA-Glu(UUC); rrlC, 23S ribosomal RNA; rrfC, 5S ribosomal RNA
    activator, site ggggcttttgCTGAAAAAATGCGCGgtcagaaaat at -70.0 from the transcription start; strong evidence (binding of purified proteins; electrophoretic mobility shift assay with purified protein evidence; gene expression analysis; chip-seq evidence used in manual assertion). PMID 11591675, 21097887, 37152896
    activator, site cggcaaattgCTTGTTTTATGGCACattaacgggg at -101.0 from the transcription start; strong evidence (binding of purified proteins; electrophoretic mobility shift assay with purified protein evidence; gene expression analysis; chip-seq evidence used in manual assertion). PMID 11591675, 21097887, 37152896
    activator, site tgtgattacgGTTGCAAAAACGGCAaattgcttgt at -121.0 from the transcription start; strong evidence (binding of purified proteins; electrophoretic mobility shift assay with purified protein evidence; gene expression analysis; chip-seq evidence used in manual assertion). PMID 11591675, 21097887, 37152896
- rrsD-ileU-alaU-rrlD-rrfD-thrV-rrfF (promoter rrsDp, sigma32): rrsD, 16S ribosomal RNA; ileU, tRNA-Ile(GAU); alaU, tRNA-Ala(UGC); rrlD, 23S ribosomal RNA; rrfD, 5S ribosomal RNA; thrV, tRNA-Thr(GGU); rrfF, 5S ribosomal RNA
    activator, site gcagcaaaaaGGGTGAAAAAACAACaaacagaaaa at -71.0 from the transcription start; strong evidence (binding of purified proteins; electrophoretic mobility shift assay with purified protein evidence; gene expression analysis; chip-seq evidence used in manual assertion). PMID 11591675, 21097887, 37152896
    activator, site gcaccgttttGTGTGCGATTGCAGCaaaaagggtg at -91.0 from the transcription start; strong evidence (binding of purified proteins; electrophoretic mobility shift assay with purified protein evidence; gene expression analysis; chip-seq evidence used in manual assertion). PMID 11591675, 21097887, 37152896
    activator, site attggccttgTGCAAGTCTTTTAGTatgcaaaaaa at -126.0 from the transcription start; strong evidence (binding of purified proteins; electrophoretic mobility shift assay with purified protein evidence; gene expression analysis; chip-seq evidence used in manual assertion). PMID 11591675, 21097887, 37152896
    activator, site aatgactttgGGGGCATTATTGGCCttgtgcaagt at -144.0 from the transcription start; weak evidence (electrophoretic mobility shift assay with purified protein evidence; gene expression analysis; chip-seq evidence used in manual assertion). PMID 11591675, 21097887, 37152896
    activator, site catacttaccTCAGCAATAAATGATttactaatga at -174.0 from the transcription start; strong evidence (binding of purified proteins; electrophoretic mobility shift assay with purified protein evidence; gene expression analysis). PMID 11591675, 37152896
- gadBC (promoter gadBp2, sigma38): gadB, glutamate decarboxylase B; gadC, L-glutamate:4-aminobutyrate antiporter
    repressor, site agtttaaaatGGATAAGAAGCAAGTaacggattta at 37.0 from the transcription start; weak evidence (automated inference based on similarity to consensus sequences; gene expression analysis). PMID 17768236
    repressor, site ctttgcacttGCTTACTTTATCGATaaatcctact at -27.0 from the transcription start; weak evidence (automated inference based on similarity to consensus sequences; gene expression analysis). PMID 17768236
    repressor, site aacattaggaTTTTGTTATTTAAACacgagtcctt at -59.0 from the transcription start; weak evidence (automated inference based on similarity to consensus sequences; gene expression analysis). PMID 17768236
    repressor, site gtttttcaatGAAAAAATATTATTCgcgtaatatc at -105.0 from the transcription start; weak evidence (automated inference based on similarity to consensus sequences; gene expression analysis). PMID 17768236
- osmY (promoter osmYp2, sigma38): osmY, osmotically inducible protein Y
    repressor, site tctaaagccgTCGATTGTCATTCTACCGAtattaataac at 72.0 from the transcription start; weak evidence (automated inference based on similarity to consensus sequences; gene expression analysis). PMID 17768236
    repressor, site tttcaaaattGTGATCTATATTTAACAAAgtgatgacat at -10.0 from the transcription start; weak evidence (automated inference based on similarity to consensus sequences; gene expression analysis). PMID 17768236
- acs-yjcHG (promoter acsp, sigma38): acs, acetyl-CoA synthetase (AMP-forming); yjcH, DUF485 domain-containing inner membrane protein YjcH; actP, acetate/glycolate:cation symporter
    repressor, site tcgcccctatGTGTAACAAATAACCacactgtgaa at -265.0 from the transcription start; strong evidence (binding of purified proteins; gene expression analysis; chip-seq evidence used in manual assertion). PMID 11929525, 14651625, 15978080, 21097887
    repressor, site gtgatctgtcGCCCAAATACTAAACaaaactgcca at -59.0 from the transcription start; confirmed evidence (automated inference based on similarity to consensus sequences; binding of purified proteins; site mutation; gene expression analysis; chip-seq evidence used in manual assertion). PMID 14651625, 21097887
    repressor, site aaattaccctGCCGTTTATTTGCACaattctactt at -98.0 from the transcription start; confirmed evidence (automated inference based on similarity to consensus sequences; binding of purified proteins; site mutation; gene expression analysis; chip-seq evidence used in manual assertion). PMID 14651625, 21097887
- patA (promoter patAp2, sigma54): patA, putrescine aminotransferase
    effect not stated, site tacccgacaaAAACCGTGCAAAATAacaacaaatg at -121.0 from the transcription start; weak evidence (automated inference based on similarity to consensus sequences; chip-seq evidence used in manual assertion). PMID 12617754, 21097887
- gadAX (promoter gadAp2, sigma38): gadA, glutamate decarboxylase A; gadX, DNA-binding transcriptional dual regulator GadX
    repressor, site cttgcttccaTTGCGGATAAATCCTACTTttttattgcc at -18.0 from the transcription start; weak evidence (automated inference based on similarity to consensus sequences; gene expression analysis). PMID 17768236
    repressor, site atcatgttaaATGTTTATATTATAAAAAGtcgtttttct at -94.0 from the transcription start; weak evidence (automated inference based on similarity to consensus sequences; gene expression analysis). PMID 17768236
    repressor, site ataataaagtCTGTTTTTAATATTATCATgttaaatgtt at -118.0 from the transcription start; weak evidence (automated inference based on similarity to consensus sequences; gene expression analysis). PMID 17768236
    repressor, site acagcaatgtTTGGGCGATTTTTATTACGataataaagt at -147.0 from the transcription start; weak evidence (automated inference based on similarity to consensus sequences; gene expression analysis). PMID 17768236
- rrsH-ileV-alaV-rrlH-rrfH (promoter rrsHp, sigma32): rrsH, 16S ribosomal RNA; ileV, tRNA-Ile(GAU); alaV, tRNA-Ala(UGC); rrlH, 23S ribosomal RNA; rrfH, 5S ribosomal RNA
    activator, site ccggcacaatGATTAAAAGATGAGCggttgaaata at -71.0 from the transcription start; strong evidence (binding of purified proteins; electrophoretic mobility shift assay with purified protein evidence; gene expression analysis; chip-seq evidence used in manual assertion). PMID 11591675, 21097887, 37152896
    activator, site cgataaaaaaGCAGCAAAAACCGGCacaatgatta at -91.0 from the transcription start; strong evidence (binding of purified proteins; electrophoretic mobility shift assay with purified protein evidence; gene expression analysis; chip-seq evidence used in manual assertion). PMID 11591675, 21097887, 37152896
    activator, site gcggcggattGGGTGTTAAATAGCCtggcagacct at -134.0 from the transcription start; strong evidence (binding of purified proteins; electrophoretic mobility shift assay with purified protein evidence; gene expression analysis; chip-seq evidence used in manual assertion). PMID 11591675, 21097887, 37152896
    activator, site aagtgctggtGCGTACGGGTAAACCtattacgcct at -181.0 from the transcription start; strong evidence (binding of purified proteins; electrophoretic mobility shift assay with purified protein evidence; gene expression analysis; chip-seq evidence used in manual assertion). PMID 11591675, 21097887, 37152896
- rrsB-gltT-rrlB-rrfB (promoter rrsBp, sigma32): rrsB, 16S ribosomal RNA; gltT, tRNA-Glu(UUC); rrlB, 23S ribosomal RNA; rrfB, 5S ribosomal RNA
    activator, site aggctgatttGGTTGAATGTTGCGCggtcagaaaa at -71.0 from the transcription start; strong evidence (binding of purified proteins; electrophoretic mobility shift assay with purified protein evidence; gene expression analysis; chip-seq evidence used in manual assertion). PMID 10715005, 7500958, 8648646, 9515922, 9632265, 21097887, 11591675, 2209559, 37152896
    activator, site gcttcgaaacGCTCGAAAAACTGGCagttttaggc at -102.0 from the transcription start; strong evidence (binding of purified proteins; electrophoretic mobility shift assay with purified protein evidence; gene expression analysis; chip-seq evidence used in manual assertion). PMID 10715005, 7500958, 8648646, 9515922, 9632265, 21097887, 11591675, 2209559, 37152896
    activator, site gccaggagctGAACAATTATTGCCCgttttacagc at -143.0 from the transcription start; strong evidence (binding of purified proteins; electrophoretic mobility shift assay with purified protein evidence; gene expression analysis; chip-seq evidence used in manual assertion). PMID 10715005, 7500958, 8648646, 9515922, 9632265, 21097887, 11591675, 2209559, 37152896
- rrsE-gltV-rrlE-rrfE (promoter rrsEp3, sigma32): rrsE, 16S ribosomal RNA; gltV, tRNA-Glu(UUC); rrlE, 23S ribosomal RNA; rrfE, 5S ribosomal RNA
    activator, site gcgggcttttGCTGGGGAATGCAGCagtcagtcat at -72.0 from the transcription start; strong evidence (binding of purified proteins; electrophoretic mobility shift assay with purified protein evidence; gene expression analysis). PMID 11591675, 37152896
    activator, site ggataactctGTGCGTAAAAAGGTAtaaagcgggc at -101.0 from the transcription start; strong evidence (binding of purified proteins; electrophoretic mobility shift assay with purified protein evidence; gene expression analysis). PMID 11591675, 37152896
    activator, site ttacattgatGATTGTGGATAACTCtgtgcgtaaa at -117.0 from the transcription start; strong evidence (binding of purified proteins; electrophoretic mobility shift assay with purified protein evidence; gene expression analysis). PMID 11591675, 37152896
    activator, site tggttaccgtGGGCAAAATACAGAAattacattga at -143.0 from the transcription start; strong evidence (binding of purified proteins; electrophoretic mobility shift assay with purified protein evidence; gene expression analysis). PMID 11591675, 37152896
    activator, site tttcaatggtGATCACAATTTTGACtgtggttacc at -170.0 from the transcription start; strong evidence (binding of purified proteins; electrophoretic mobility shift assay with purified protein evidence; gene expression analysis). PMID 11591675, 37152896
- osmE (promoter osmEp2, sigma38): osmE, osmotically-inducible lipoprotein OsmE
    repressor, site gcgggctgaaTGGTGGTTAAAACGTcatacaggaa at -86.0 from the transcription start; strong evidence (binding of purified proteins). PMID 12395194
    repressor, site ataaacaagaGGACGGAATATGAACaagaatatgg at 26.0 from the transcription start; strong evidence (binding of purified proteins). PMID 12395194
    repressor, site ttcgttcacgGGCTTGAAAAAGCGCccaatgtatt at -31.0 from the transcription start; strong evidence (binding of purified proteins). PMID 12395194
- dnaAN-recF (promoter dnaAp2, sigma70): dnaA, chromosomal replication initiator protein DnaA; dnaN, β sliding clamp; recF, recombination mediator protein RecF
    repressor, site gtgagaaacaGAAGATCTCTTGCGCagtttaggct at -26.0 from the transcription start; confirmed evidence (a person inferred or reviewed a computer inference of sequence function based on similarity to a consensus sequence.; binding of purified proteins; gene expression analysis; chip-seq evidence used in manual assertion). PMID 8830699, 21097887
- tolB: tolB, Tol-Pal system periplasmic protein TolB
    repressor; weak evidence (chip-seq evidence used in manual assertion; high-throughput expression microarray evidence). PMID 21097887
- yodD: yodD, stress-induced protein
    activator; weak evidence (chip-seq evidence used in manual assertion; gene expression analysis; high-throughput expression microarray evidence). PMID 21097887
- fimAICDFGH (promoter fimAp, sigma70): fimA, type 1 fimbriae major subunit; fimR2, small regulatory RNA FimR2; fimI, putative fimbrial protein FimI; fimC, type 1 fimbriae periplasmic chaperone; fimD, type I fimbriae usher protein; fimF, type 1 fimbriae minor subunit FimF; fimG, type 1 fimbriae minor subunit FimG; fimH, type 1 fimbriae D-mannose specific adhesin
    activator, site gataacaataGAATATTAAGCCAACaaataaactg at 237.0 from the transcription start; strong evidence (dnase footprinting evidence; electrophoretic mobility shift assay with purified protein evidence; site mutation; inferred by curator). PMID 36748578
- nirBDC-cysG (promoter nirBp, sigma70): nirB, nitrite reductase (NADH) large subunit; nirD, nitrite reductase (NADH) small subunit; nirC, nitrite transporter NirC; cysG, siroheme synthase
    repressor, site ttccgtgactTAAGAAAATTTATACaaatcagcaa at -97.0 from the transcription start; strong evidence (a person inferred or reviewed a computer inference of sequence function based on similarity to a consensus sequence.; binding of purified proteins; chip-seq evidence used in manual assertion). PMID 15225315, 21097887
    repressor, site aaaagaaatcGAGGCAAAAATGAGCaaagtcagac at 23.0 from the transcription start; strong evidence (automated inference based on similarity to consensus sequences; binding of purified proteins; chip-seq evidence used in manual assertion). PMID 10972841, 15225315, 21097887
    repressor, site cgctcattttGTCTATTTTTTGCACaaacatgaaa at -142.0 from the transcription start; confirmed evidence (binding of purified proteins; a person inferred or reviewed a computer inference of sequence function based on similarity to a consensus sequence.; gene expression analysis; chip-seq evidence used in manual assertion; high-throughput dna affinity purification (dap) sequencing). PMID 15225315, 18757534, 9484902, 21097887, 34824476
- nrdAB-yfaE (promoter nrdAp, sigma70): nrdA, ribonucleoside-diphosphate reductase 1 subunit α; nrdB, ribonucleoside-diphosphate reductase 1 subunit β; yfaE, ferredoxin-like diferric-tyrosyl radical cofactor maintenance protein YfaE
    activator, site aacaataaccGAATAGAAAACAACCatttcgccat at -323.0 from the transcription start; strong evidence (binding of purified proteins; a person inferred or reviewed a computer inference of sequence function based on similarity to a consensus sequence.; chip-seq evidence used in manual assertion). PMID 8288532, 21097887, 9396807
    activator, site cttatatattGACCACAACTGATACatcagattat at -269.0 from the transcription start; strong evidence (binding of purified proteins; a person inferred or reviewed a computer inference of sequence function based on similarity to a consensus sequence.; chip-seq evidence used in manual assertion). PMID 8288532, 21097887, 9396807
    activator, site ttagcaaaaaGATTAATAAGCCATCtatatcaatt at -199.0 from the transcription start; strong evidence (binding of purified proteins; a person inferred or reviewed a computer inference of sequence function based on similarity to a consensus sequence.; chip-seq evidence used in manual assertion). PMID 8288532, 21097887, 9396807
    activator, site cagttattttTAACAAATTTTTCTCttcccattga at -128.0 from the transcription start; weak evidence (a person inferred or reviewed a computer inference of sequence function based on similarity to a consensus sequence.; chip-seq evidence used in manual assertion). PMID 21097887, 9396807
    activator, site ctattatgccGTTCAAGAAATCGCCgaacagttat at -156.0 from the transcription start; confirmed evidence (a person inferred or reviewed a computer inference of sequence function based on similarity to a consensus sequence.; binding of purified proteins; site mutation; gene expression analysis; chip-seq evidence used in manual assertion). PMID 8288532, 21097887
- dusB-fis (promoter dusBp, sigma70): dusB, tRNA-dihydrouridine synthase B; fis, DNA-binding transcriptional dual regulator Fis
    repressor, site acgtaaatttGCCGATTATTTACGCaaatttgcgt at -221.0 from the transcription start; confirmed evidence (binding of purified proteins; a person inferred or reviewed a computer inference of sequence function based on similarity to a consensus sequence.; gene expression analysis; chip-seq evidence used in manual assertion). PMID 1459953, 9335285, 21097887, 9396807
    repressor, site atttctttgaGTGTAAATTTTAGTCactattttct at -143.0 from the transcription start; confirmed evidence (binding of purified proteins; a person inferred or reviewed a computer inference of sequence function based on similarity to a consensus sequence.; gene expression analysis; chip-seq evidence used in manual assertion). PMID 1459953, 9335285, 21097887, 9396807
    repressor, site tgatttttatGAGTAATTATCGCACcacgctcatt at -101.0 from the transcription start; confirmed evidence (binding of purified proteins; a person inferred or reviewed a computer inference of sequence function based on similarity to a consensus sequence.; gene expression analysis; chip-seq evidence used in manual assertion). PMID 1459953, 9335285, 21097887, 9396807
    repressor, site gtcacagtatGGTCATTTCTTAACTcatgcgcatc at 26.0 from the transcription start; confirmed evidence (a person inferred or reviewed a computer inference of sequence function based on similarity to a consensus sequence.; site mutation; gene expression analysis; chip-seq evidence used in manual assertion). PMID 9335285, 21097887
    repressor, site atcgcaccacGCTCATTTTAAATGCaattctttga at -83.0 from the transcription start; confirmed evidence (a person inferred or reviewed a computer inference of sequence function based on similarity to a consensus sequence.; site mutation; gene expression analysis; chip-seq evidence used in manual assertion; high-throughput dna affinity purification (dap) sequencing). PMID 9335285, 21097887, 34824476
    repressor, site tcagaggattGGTCAAAGTTTGGCCtttcatctcg at -42.0 from the transcription start; confirmed evidence (a person inferred or reviewed a computer inference of sequence function based on similarity to a consensus sequence.; site mutation; gene expression analysis; chip-seq evidence used in manual assertion; high-throughput dna affinity purification (dap) sequencing). PMID 9335285, 21097887, 34824476, 1547773
- deoCABD (promoter deoCp2, sigma70): deoC, deoxyribose-phosphate aldolase; deoA, thymidine phosphorylase; deoB, phosphopentomutase; deoD, purine nucleoside phosphorylase
    activator, site tcatttgaaaGTGAATTATTTGAACcagatcgcat at -102.0 from the transcription start; weak evidence (automated inference based on similarity to consensus sequences; gene expression analysis). PMID 8899705
- adhE (promoter adhEp1, sigma70): adhE, fused acetaldehyde-CoA dehydrogenase and Fe-dependent alcohol dehydrogenasealdehyde/alcohol dehydrogenase AdhE
    activator, site gccggataatGTTAGCCATAAATAAggttgaaaag at -148.0 from the transcription start; strong evidence (a person inferred or reviewed a computer inference of sequence function based on similarity to a consensus sequence.; binding of purified proteins; gene expression analysis). PMID 10572146
    activator, site tacttaaaatTGCTATCATTCGTTAttgttatcta at -68.0 from the transcription start; strong evidence (a person inferred or reviewed a computer inference of sequence function based on similarity to a consensus sequence.; binding of purified proteins; gene expression analysis). PMID 10572146
    activator, site tgttatctagTTGTGCAAAACATGCtaatgtagcc at -42.0 from the transcription start; strong evidence (a person inferred or reviewed a computer inference of sequence function based on similarity to a consensus sequence.; binding of purified proteins; gene expression analysis). PMID 10572146
- acnB (promoter acnBp1, sigma70): acnB, AcnB
    repressor, site aagaggcggtAGTTTAAATTTTGACtaatcttggg at -171.5 from the transcription start; strong evidence (a person inferred or reviewed a computer inference of sequence function based on similarity to a consensus sequence.; gene expression analysis; chip-seq evidence used in manual assertion). PMID 9421904, 21097887
    repressor, site tctagaccatCCTTAACGATTCAGCcactttttta at -73.5 from the transcription start; strong evidence (a person inferred or reviewed a computer inference of sequence function based on similarity to a consensus sequence.; gene expression analysis; chip-seq evidence used in manual assertion). PMID 9421904, 21097887
    repressor, site tttgtaaacaGATTAACACCTCGTCaaaatcctgc at -29.5 from the transcription start; weak evidence (a person inferred or reviewed a computer inference of sequence function based on similarity to a consensus sequence.; gene expression analysis). PMID 9421904
- mazEFG (promoter mazEp1): mazE, antitoxin of the MazF-MazE toxin-antitoxin system MazE; mazF, endoribonuclease toxin MazF; mazG, nucleoside triphosphate pyrophosphohydrolase
    activator, site gggagttaggCCGAAATTTGCTCGTatctacaatg at -40.5 from the transcription start; confirmed evidence (binding of purified proteins; site mutation; gene expression analysis). PMID 11071896
- mazEFG (promoter mazEp2): mazE, antitoxin of the MazF-MazE toxin-antitoxin system MazE; mazF, endoribonuclease toxin MazF; mazG, nucleoside triphosphate pyrophosphohydrolase
    activator, site gggagttaggCCGAAATTTGCTCGTatctacaatg at -53.5 from the transcription start; confirmed evidence (binding of purified proteins; site mutation; gene expression analysis). PMID 11071896
